Metabolic pathway showing role of different proteins involved in synthesis and utilization of sucrose via some proteins with high and low expressions
Quantitative proteomics reveals role of sugar in decreasing photosynthetic activity due to Fe deficiency. Sajad M. Zargar, et al. Front Plant Sci. 2015;6:592. PMC4522737, F1

Metabolic pathway showing role of different proteins involved in synthesis and utilization of sucrose via some proteins with high and low expressions. G6P, Glucose 6 phosphate; 6PG, 6 phosphogluconate; F6P, Fructose 6 phosphate; F1,6BP, Fructose 1,6 biphosphate; F1P, Fructose 1 phosphate; GA, Glyceraldehyde; DHAP, Dihydroxy acetone phosphate; G3P, Glyceraldehyde 3 phosphate; G1P, Glucose 1 phosphate; UDP-G, UDP-Glucose; SA, Salicylic acid; Red dotted circles show, up regulated proteins (in brackets fold values of proteins in 0-Fe conditions compared to control are demarked); Blue dotted circles show down regulated proteins (in brackets fold values of proteins in 0-Fe conditions compared to control are demarked).
